A compound

## Properties
* Formula: C7H7NO2S
* Exact mass: 169.0197
* Mol weight: 169.20

## Reactions
* Thiobenzamide S-oxide + NADPH + H+ + Oxygen <=> this compound + NADP+ + H2O (R07837, EC 1.14.13.-)
* this compound <=> Benzonitrile (R07838)

## Pathways
* Aminobenzoate degradation (map00627)
* Microbial metabolism in diverse environments (map01120)

This compound is Thiobenzamide S,S-dioxide.
KEGG compound C16285

## Cross-references
* PubChem: 47205593
* ChEBI: 80422
* J-GLOBAL: J2.799.374E
